UPP1 (Homo sapiens): relations recorded in HumanCyc
These relations were computed from reaction records, so a cited paper may support only one of the underlying steps.

UPP1 catalyses a step that precedes the step catalysed by PGM2 [PMID 9850074, 17804405]; PUS3 [PMID 9850074]; PUS7 [PMID 9850074]; TRUB1 [PMID 9850074].